UDP-glucuronosyltransferase 1-6 (gene UGT1A6, UniProt P19224, HMDBP00489, locus 2q37); also called Phenol-metabolizing UDP-glucuronosyltransferase, UDP-glucuronosyltransferase 1-F, UDP-glucuronosyltransferase 1A6, UDPGT 1-6, UGT-1F, UGT1*6, UGT1-06, UGT1.6, UGT1F

Organism: Homo sapiens
Type: enzyme
EC: 2.4.1.17
Location: Endoplasmic reticulum membrane; Microsome; Single-pass membrane protein (Potential)
General function: Involved in transferase activity, transferring hexosyl groups
Specific function: UDPGT is of major importance in the conjugation and subsequent elimination of potentially toxic xenobiotics and endogenous compounds. This isoform has specificity for phenols.
Domains: UDPGT (PF00201)

Reactions
Uridine diphosphate glucuronic acid + acceptor = Uridine 5'-diphosphate + acceptor beta-D-glucuronoside (experimental data)
Uridine diphosphate glucuronic acid + ROH = Uridine 5'-diphosphate + beta-D-Glucuronoside (experimental data; R01383)
reaction R02358 (experimental data)
reaction R02389 (experimental data)
reaction R02478 (experimental data)
reaction R02502 (experimental data)
reaction R02902 (experimental data)
Estradiol + Uridine diphosphate glucuronic acid = 17-beta-Estradiol-3-glucuronide + Uridine 5'-diphosphate (experimental data; R03091)
Etiocholanolone + Uridine diphosphate glucuronic acid = Etiocholanolone glucuronide + Uridine 5'-diphosphate (experimental data; R04352)
2-Methoxyestrone + Uridine diphosphate glucuronic acid = 2-Methoxyestrone 3-glucuronide + Uridine 5'-diphosphate (experimental data; R04353)
2-Methoxyestradiol + Uridine diphosphate glucuronic acid = 2-Methoxy-estradiol-17b 3-glucuronide + Uridine 5'-diphosphate (experimental data; R04354)
reaction R04683 (experimental data)
2,2,2-Trichloroethanol + Uridine diphosphate glucuronic acid = Trichloroethanol glucuronide + Uridine 5'-diphosphate (experimental data; R07106)
reaction R08259 (experimental data)
reaction R08261 (experimental data)
reaction R08262 (experimental data)
reaction R08263 (experimental data)
reaction R08615 (experimental data)
4-(Methylnitrosamino)-1-(3-pyridyl)-1-butanol + Uridine diphosphate glucuronic acid = 4-(Methylnitrosamino)-1-(3-pyridyl)-1-butanol glucuronide + Uridine 5'-diphosphate (experimental data; R09426)
4-(Methylnitrosamino)-1-(3-pyridyl)-1-butanol + Uridine diphosphate glucuronic acid = NNAL-N-glucuronide + Uridine 5'-diphosphate (experimental data; R09427)
Uridine diphosphate glucuronic acid + Acceptor = Uridine 5'-diphosphate + Acceptor beta-D-glucuronoside (experimental data; R09428)

Associated metabolites
Valproic acid glucuronide (PMID 12732356); 2-Methoxyestrone 3-glucuronide; Estrone glucuronide; 17-beta-Estradiol-3-glucuronide; Acetaminophen glucuronide (PMID 11903872, 11714888); 17-beta-Estradiol glucuronide; Pregnanediol 3-O-glucuronide; 17-alpha-Estradiol-3-glucuronide; Ethyl glucuronide (PMID 16139098); Estriol-3-glucuronide; Retinyl beta-glucuronide (PMID 8600986); 3-alpha,20-alpha-Dihydroxy-5-beta-pregnane 3-glucuronide; Estriol 3-sulfate 16-glucuronide; 11-Hydroxyprogesterone 11-glucuronide; 2-Methoxyestrone; Androsterone; Bilirubin; Estrone; Estradiol; Estriol; Testosterone; Uridine 5'-diphosphate; 2-Methoxyestradiol; Etiocholanolone; 3-Methoxy-4-hydroxyphenylglycol glucuronide; Uridine diphosphate glucuronic acid; Cotinine glucuronide; trans-3-Hydroxycotinine glucuronide; Nicotine glucuronide; all-trans-Retinoic acid; Isovalerylglucuronide; Lithocholate 3-O-glucuronide; Cholic acid glucuronide; Glycochenodeoxycholic acid 3-glucuronide; Deoxycholic acid 3-glucuronide; Androsterone glucuronide; Testosterone sulfate; Retinoyl b-glucuronide; Testosterone glucuronide; Bilirubin diglucuronide; Etiocholanolone glucuronide; Codeine; 5-alpha-Dihydrotestosterone glucuronide; 2-Methoxy-estradiol-17b 3-glucuronide; Estriol-16-Glucuronide; 1-Salicylate glucuronide; 4-Hydroxyandrostenedione glucuronide; Indoxyl glucuronide; Cortolone-3-glucuronide; 3,17-Androstanediol glucuronide; Phenethylamine glucuronide; Benzoyl glucuronide (Benzoic acid); Thyroxine glucuronide; Dehydroisoandrosterone 3-glucuronide; Tyramine glucuronide; Dopamine glucuronide; Cholesterol glucuronide; Palmitoyl glucuronide; Bilirubin glucuronide; Estriol-17-glucuronide; Ketoprofen glucuronide; Epinephrine glucuronide; 6-Dehydrotestosterone glucuronide; 11-Oxo-androsterone glucuronide; 3-alpha-Androstanediol glucuronide; Dextrorphan O-glucuronide; 25-Hydroxyvitamin D2-25-glucuronide; Ibuprofen glucuronide; Vitamin D2 3-glucuronide; Aldosterone 18-glucuronide; Triiodothyronine glucuronide; Octanoylglucuronide; Dehydroepiandrosterone 3-glucuronide; 2-Phenylethanol glucuronide; 11-beta-Hydroxyandrosterone-3-glucuronide; 15-Hydroxynorandrostene-3,17-dione glucuronide; Cholestane-3,7,12,25-tetrol-3-glucuronide; Tetrahydroaldosterone-3-glucuronide; 17-Hydroxyandrostane-3-glucuronide; 25-Hydroxyvitamin D2 25-(beta-glucuronide); (23S)-23,25-dihdroxy-24-oxovitamine D3 23-(beta-glucuronide); 6-Hydroxy-5-methoxyindole glucuronide; 5-Hydroxy-6-methoxyindole glucuronide; 3-alpha-hydroxy-5-alpha-androstane-17-one 3-D-glucuronide; Mycophenolate mofetil (PMID 16790558); 4-Hydroxypropofol (PMID 19752585); Mycophenolic acid (PMID 16790558); D-Glucuronic acid; Chondroitin sulfate; Galactaric acid; Chondroitin 4-sulfate; Glucaric acid; Heparan sulfate; Heparin; Hyaluronic acid; (3a,5b)-24-oxo-24-[(2-sulfoethyl)amino]cholan-3-yl-b-D-Glucopyranosiduronic acid; (3a,5b,7a)-23-Carboxy-7-hydroxy-24-norcholan-3-yl-b-D-Glucopyranosiduronic acid; (3a,5b,7a,12a)-24-[(carboxymethyl)amino]-1,12-dihydroxy-24-oxocholan-3-yl-b-D-Glucopyranosiduronic acid; Galacturonic acid; Iduronic acid; Pectic acid; Pectin; D-Glucuronic acid 1-phosphate; Estradiol-17alpha 3-D-glucuronoside; 17-beta-estradiol 3-sulfate-17-(beta-D-glucuronide); 2,8-Dihydroxyquinoline-beta-D-glucuronide; p-Cresol glucuronide; UDP-D-galacturonic acid; UDP-L-iduronate; Losartan N2-glucuronide; Ardeparin; Fondaparinux sodium; Quercetin 3-O-glucuronide; Quercetin-4'-glucuronide; Betavulgaroside I; Amaranthin; Kaempferol 3-glucuronide; 2-O-(4-O-Methyl-a-D-glucopyranuronosyl)-D-xylose; Xanthan; Acaciabiuronic acid; Alginic acid; Camelliasaponin A1; Camelliasaponin A2; Durupcoside B; Durupcoside A; Elatoside I; Achyranthoside D; Achyranthoside C; Betavulgaroside IV; Calenduloside H; Tuberoside B (Ullucus tuberosus); Kudzusaponin SA4; Jaceidin 4'-glucuronide; Sandosaponin B; Sandosaponin A; Lablaboside D; Lablaboside E; Lablaboside F; Melilotussaponin O1; N2-Galacturonyl-L-lysine; N6-Galacturonyl-L-lysine; Silenoside A; Silenoside B; Silenoside C; 2,2,2-Trichloroethanol; Trichloroethanol glucuronide; SN-38; SN38 glucuronide; Codeine-6-glucuronide; Morphine; Morphine-3-glucuronide; Morphine-6-glucuronide; Water; 4-(Methylnitrosamino)-1-(3-pyridyl)-1-butanol; 4-(Methylnitrosamino)-1-(3-pyridyl)-1-butanol glucuronide; NNAL-N-glucuronide

Pathways
Acetaminophen Metabolism Pathway (SMP00640); Ascorbate and aldarate metabolism (map00053); Chemical carcinogenesis - DNA adducts (map05204); Drug metabolism - cytochrome P450 (map00982); Drug metabolism - other enzymes (map00983); Metabolism of xenobiotics by cytochrome P450 (map00980); Pentose and glucuronate interconversions (map00040); Phenytoin (Antiarrhythmic) Action Pathway (SMP00327); Porphyrin and chlorophyll metabolism (map00860); Retinol metabolism (map00830); Starch and sucrose metabolism (map00500); Steroid hormone biosynthesis (map00140)

Gene Ontology
Biological process: xenobiotic metabolic process; small molecule metabolic process
Cellular component: endoplasmic reticulum membrane; integral to membrane
Function: catalytic activity; transferase activity, transferring hexosyl groups; transferase activity, transferring glycosyl groups; transferase activity
Molecular function: glucuronosyltransferase activity; enzyme binding
Process: metabolic process

References
PMID 1339448, PMID 11434514, PMID 19204906, PMID 3141926, PMID 9466822, PMID 9429234, PMID 15284531